A compound

Properties
* Formula: C10H10O3
* Exact mass: 178.063
* Mol weight: 178.1846

Reactions
* 1,2-Dihydronaphthalene-1,2-diol + NADPH + Oxygen + H+ <=> this compound + NADP+ + H2O (R07016)

Pathways
* Metabolism of xenobiotics by cytochrome P450 (map00980)

The compound described above: 1,2-Dihydroxy-3,4-epoxy-1,2,3,4-tetrahydronaphthalene
KEGG compound C14784

Cross-references
* CAS: 75947-54-5
* PubChem: 17395782
* ChEBI: 34048
* NIKKAJI: J2.789.312K
